A KEGG ortholog group

Pathways:
- Neuroactive ligand-receptor interaction (map04080)
- Hormone signaling (map04081)

Functional classification:
- KEGG Orthology (KO) > Brite Hierarchies > Protein families: signaling and cellular processes > G protein-coupled receptors
- G protein-coupled receptors > Rhodopsin family > Peptide > Prolactin-releasing peptide (PrRP)

This ortholog is prolactin releasing hormone receptor.
KEGG ortholog K04314
Symbol: PRLHR, GPR10

Genes in model organisms:
- Homo sapiens (human): PRLHR
- Mus musculus (house mouse): Prlhr
- Rattus norvegicus (rat): Prlhr
- Danio rerio (zebrafish): si:dkey-202l22.3, prlhr2a, prlhr2b, prlh2r

References:
- Ozawa A et al. Transcriptional regulation of the human PRL-releasing peptide (PrRP) receptor gene by a dopamine 2 Receptor agonist: cloning and characterization of the human  PrRP receptor gene and its promoter region. Mol Endocrinol 16:785-98 (2002) doi:10.1210/mend.16.4.0819
